Curated chemical-gene interactions, Comparative Toxicogenomics Database
Organism: Mus musculus

The compound affects the phosphorylation of protein:
- Cdkn1b, Rb1 (PMID 18281026)

Interactions in context:
- [Plant Extracts co-treated with the compound co-treated with ginsenoside Rg3] inhibits the reaction [Chlorodiphenyl (54% Chlorine) results in decreased expression of BDNF protein] (PMID 24394491)
- [Plant Extracts co-treated with the compound co-treated with ginsenoside Rg3] inhibits the reaction [Chlorodiphenyl (54% Chlorine) results in decreased expression of NTRK2 protein modified form] (PMID 24394491)
- [staurosporine aglycone binds to and results in decreased activity of NTRK2 protein] inhibits the reaction [[Plant Extracts co-treated with the compound co-treated with ginsenoside Rg3] results in decreased susceptibility to Chlorodiphenyl (54% Chlorine)] (PMID 24394491)
- [staurosporine aglycone binds to and results in decreased activity of NTRK2 protein] results in decreased susceptibility to [Plant Extracts co-treated with the compound co-treated with ginsenoside Rg3] (PMID 24394491)
- [Plant Extracts co-treated with the compound co-treated with ginsenoside Rg3] inhibits the reaction [Chlorodiphenyl (54% Chlorine) results in decreased expression of SLC6A2 protein] (PMID 24394491)
- [Plant Extracts co-treated with the compound co-treated with ginsenoside Rg3] inhibits the reaction [Chlorodiphenyl (54% Chlorine) results in decreased expression of SLC6A3 protein] (PMID 24394491)

Effects on cell and tissue processes:
- [Plant Extracts co-treated with the compound co-treated with ginsenoside Rg3] inhibits the reaction [Chlorodiphenyl (54% Chlorine) affects brain-derived neurotrophic factor receptor signaling pathway], in Prefrontal Cortex (PMID 24394491)
- the compound results in decreased cell population proliferation, in Blood Cells, Cell Line, Tumor (PMID 26086122)
- [Plant Extracts co-treated with the compound co-treated with ginsenoside Rg3] inhibits the reaction [Chlorodiphenyl (54% Chlorine) affects neurotrophin TRK receptor signaling pathway], in Prefrontal Cortex (PMID 24394491)
- [Plant Extracts co-treated with the compound co-treated with ginsenoside Rg3] inhibits the reaction [Chlorodiphenyl (54% Chlorine) affects response to oxidative stress], in Prefrontal Cortex (PMID 24394491)
- [staurosporine aglycone binds to and results in decreased activity of NTRK2 protein] inhibits the reaction [[Plant Extracts co-treated with the compound co-treated with ginsenoside Rg3] inhibits the reaction [Chlorodiphenyl (54% Chlorine) affects response to oxidative stress]], in Prefrontal Cortex (PMID 24394491)

Compound: Terpenes (MeSH D013729)
